Circadian Rhythm Sleep–Wake Disorders: a Contemporary Review of Neurobiology, Treatment, and Dysregulation in Neurodegenerative Disease
Circadian Rhythm Sleep–Wake Disorders: a Contemporary Review of Neurobiology, Treatment, and Dysregulation in Neurodegenerative Disease. Tyler A. Steele, et al. Neurotherapeutics. 2021 Jan;18(1):53-74. PMC8116400, F1

Key neuroanatomical pathways of the circadian system. The light-dark detection pathway begins at the intrinsically photosensitive retinal ganglion cells (ipRGCs), activated by the presence of light with a wavelength of approximately 460 nm during the day. Light activates the pathway via the melanopsin-containing ipRGCs which phototransduces light stimuli into electrophysiological impulses that are further conveyed through the retinohypothalamic tract to the suprachiasmatic nucleus (SCN), the master biological timekeeper. Projections from the SCN mainly innervate the paraventricular nucleus, which travels down to the intermediolateral cell column and superior cervical ganglion (SCG). Noradrenergic SCG projections to the pineal gland activate melatonin secretion into the bloodstream. In the presence of light, the SCN provides an inhibitory (via ϒ-aminobutryiuc acid) signal to this pathway to suppress melatonin secretion. Conversely, glutamatergic output from the SCN to the PVN enhances melatonin synthesis and secretion during darkness. Figure reproduced and legend adapted from Korkmaz A, Topal T, Tan D, et al. Role of melatonin in metabolic regulation. Rev Endocr Metab Disord 2009; 10, 261–270

Text mining of the figure suggests these Homo sapiens genes: CLOCK, TNFSF14, CORD1, ASMT, RAB8A, MAP2K1
